phosphatidylinositol 4-kinase B
KEGG ortholog K19801
Symbol: PI4KB
EC: 2.7.1.67

Reactions catalysed
- ATP + 1-Phosphatidyl-D-myo-inositol <=> ADP + 1-Phosphatidyl-1D-myo-inositol 4-phosphate (R03361)

Pathways
- Inositol phosphate metabolism (map00562)
- Metabolic pathways (map01100)
- Phosphatidylinositol signaling system (map04070)

Modules
- Inositol phosphate metabolism, PI=> PIP2 => Ins(1,4,5)P3 => Ins(1,3,4,5)P4 (M00130)

Diseases
- Deafness, autosomal dominant (H00604)

Functional classification
- Enzymes > 2. Transferases > 2.7  Transferring phosphorus-containing groups > 2.7.1  Phosphotransferases with an alcohol group as acceptor > 2.7.1.67  1-phosphatidylinositol 4-kinase

Genes in model organisms
- Homo sapiens (human): PI4KB
- Mus musculus (house mouse): Pi4kb
- Drosophila melanogaster (fruit fly): fwd
- Caenorhabditis elegans (nematode): pifk-1
- Saccharomyces cerevisiae (budding yeast): PIK1
- Arabidopsis thaliana (thale cress): PI-4KBETA2, PI-4KBETA1
- Rattus norvegicus (rat): Pi4kb
- Danio rerio (zebrafish): pi4kb
- Schizosaccharomyces pombe (fission yeast): pik1
- Oryza sativa japonica (Japanese rice): 9267129

Cross-references
- COG: COG5032
- GO: 0004430

References
- Suzuki K et al. Identification and characterization of a novel human phosphatidylinositol 4-kinase. DNA Res 4:273-80 (1997) PMID:9405935
- Garcia-Bustos JF et al. PIK1, an essential phosphatidylinositol 4-kinase associated with the yeast nucleus. EMBO J 13:2352-61 (1994) PMID:8194527
- Hendricks KB et al. Yeast homologue of neuronal frequenin is a regulator of phosphatidylinositol-4-OH kinase. Nat Cell Biol 1:234-41 (1999) doi:10.1038/12058
